Energy Metabolism Pathways Involved in Microglial Reprogramming
Mitochondria-Associated Endoplasmic Reticulum Membranes in Microglia: 
One Contact Site to Rule Them all. Elisa Navarro, et al. Contact (Thousand Oaks). 2025;8(NA). PMC11775980, F3

Summary of Energy Metabolism Pathways Involved in Microglial Reprogramming. This figure summarizes the metabolic switch of microglia in the transition from homeostatic towards reactive phenotype. Homeostatic microglia rely on the TCA cycle and oxidative phosphorylation as energetic supply while reactive microglia shift metabolism towards aerobic glycolysis. HKs, PFKs, and PKs are traditionally considered the rate-limiting steps of this metabolic pathway leading to quick production of ATP. PFKFBs are bifunctional enzymes that regulate glycolysis by controlling the levels of F2,6BP, which acts as an allosteric activator of PFKs, thereby enhancing glycolytic flux. The glycolytic end product, pyruvate, can either be processed into acetyl-CoA to enter the TCA cycle or converted into lactate to complete aerobic glycolysis. Specifically, the increased transcription and activity of HK1, 2, and 3, PFK1, PKM2 and PFKFB3 has been associated with the metabolic rewiring in microglia, though, differences between human and mouse microglia have been observed, adapted from Sabogal-Guáqueta et al. (2023). F1,6BP = fructose-1,6-bisphosphate; F2,6BP = fructose-2,6-bisphosphate; F6P = fructose-6-phosphate; G6P = glucose-6-phosphate; HK = hexokinases; LDHA = lactate dehydrogenase A; PEP = phosphoenol pyruvate; PFK = phosphofructokinases; PFKFB3 = 6-phosphofructo-2-kinase/fructose-2,6-bisphosphatase 3; PK = phosphoenolpyruvate kinases; TCA = tricarboxylic acid

Text mining of the figure suggests these Homo sapiens genes: ATP8A2, PFKFB3, F2, PFKL, PFKM, PFKP, WDTC1, PAEP, PREP, PTPN22
